Arogenate (cpd29970) in ModelSEED biochemistry

Formed in:
- L-Glutamate + Prephenate <=> 2-Oxoglutarate + Arogenate (rxn33964, EC 2.6.1.57)
Consumed in:
- Arogenate <=> H2O + CO2 + Phenylalanine (rxn33965, EC 4.2.1.91)
- NADP + Arogenate <=> NADPH + CO2 + H+ + L-Tyrosine (rxn33966, EC 1.3.1.43)